Clinical imaging of cancer metabolism
Imaging Tumor Metabolism to Assess Disease Progression and Treatment Response. Kerstin N. Timm, et al. Clin Cancer Res. ;22(21):5196-5203. PMC5321522, F1

Clinical imaging of cancer metabolism. Many cancer cells metabolize glucose preferentially to lactate, even in the presence of oxygen (the Warburg effect). Glucose is taken up on the glucose transporters (GLUT), while pyruvate and lactate enter cells through the monocarboxylate transporters (MCT). The PPP is linked to glycolysis via glucose 6-phosphate (G6P), which is oxidized by glucose 6-phosphate dehydrogenase (G6PDH). Flux into the oxidative arm of the PPP is promoted by TIGAR. Serine and glycine can be produced from 3-phosphoglycerate (3PG), and both amino acids can fuel the THF pathway. Glutamine is deamidated by glutaminase (GLS), which can yield NADPH via NADP+-dependent malic enzyme (ME, EC 1.1.1.40) activity. NADPH generated from the oxidative PPP, ME flux, and the THF pathway is used for lipid biosynthesis and redox balance, whereas; intermediates from the nonoxidative PPP and the THF pathway are used for nucleic acid synthesis. Mutant isocitrate dehydrogenase (IDH) in the TCA cycle generates the “oncometabolite” 2-hydroxyglutarate (2HG). IDH1 in the cytosol is mutated in most grade II/III gliomas, whereas IDH2 in the mitochondria is less commonly mutated. The hexosamine pathway branches off from glycolysis at G6P and produces substrates for cell surface glycosylation. Imaging agents that are used clinically and explore some of the aforementioned metabolic features of tumors are shown in blue (PET tracers), green (hyperpolarized substrates), and purple (metabolites detectable by 1H-MRS). Abbreviations: 18F-FDG, 2-[18F]fluoro-2-deoxy-D-glucose; 18F-FGln, 18F-(2S,4R)4-fluoroglutamine; 6PG, 6-phosphogluconate; 6PGDH, 6-phosphogluconate dehydrogenase; 6PGL, 6-phosphogluconolactone; 6PGLase, 6-phosphogluconolactonase; αKG, α-ketoglutarate; ALT, alanine aminotransferase; ChT, choline transporter; DHAP, dihydroxyacetone phosphate; F1,6BP, fructose 1,6-bisphosphate; F2,6BP, fructose 2,6-bisphosphate; FA, fatty acid; G3P, glyceraldehyde 3-phosphate; LDH, lactate dehydrogenase; OAA, oxaloacetate; PEP, phosphoenolpyruvate; PFK1/2, phosphofructokinase 1/2; Ru5P, ribulose 5-phosphate; SDH, succinate dehydrogenase; TPI, triosephosphate isomerase.

Candidate Homo sapiens genes, from OCR of the figure and alias matching: TIGAR, F2, FAS, GLS
